iEC1372_W3110: Transport, Outer Membrane Porin (part 2 of 2)
Organism: Escherichia coli str. K-12 substr. W3110
278 reactions and 7 genes.
The model file names no subsystems; reactions are grouped by the subsystem or pathway that their identifiers have in BiGG, VMH, KEGG or MetaCyc, so a group may be only a fragment of its pathway.

142. Trimethylamine N-oxide transport via diffusion (extracellular to periplasm) (TMAOtex)
   Trimethylamine N-oxide [extracellular space] <=> Trimethylamine N-oxide [periplasm]
   Genes: Y7U_RS01230 or Y7U_RS04825 or Y7U_RS07240 or Y7U_RS11575

143. Thymidine transport via diffusion (extracellular to periplasm) (THMDtex)
   Thymidine [extracellular space] <=> Thymidine [periplasm]
   Genes: Y7U_RS01230 or Y7U_RS04825 or Y7U_RS07240 or Y7U_RS11575

144. Trimethylamine transport via diffusion (extracellular to periplasm) (TMAtex)
   Trimethylamine [extracellular space] <=> Trimethylamine [periplasm]
   Genes: Y7U_RS01230 or Y7U_RS04825 or Y7U_RS07240 or Y7U_RS11575

145. Cytidine transport via diffusion (extracellular to periplasm) (CYTDtex)
   Cytidine [extracellular space] <=> Cytidine [periplasm]
   Genes: Y7U_RS01230 or Y7U_RS04825 or Y7U_RS07240 or Y7U_RS11575

146. D-lactate transport via diffusion (extracellular to periplasm) (D_LACtex)
   D-Lactate [extracellular space] <=> D-Lactate [periplasm]
   Genes: Y7U_RS01230 or Y7U_RS04825 or Y7U_RS07240 or Y7U_RS11575

147. Glycolate transport via diffusion (extracellular to periplasm) (GLYCLTtex)
   Glycolate [extracellular space] <=> Glycolate [periplasm]
   Genes: Y7U_RS01230 or Y7U_RS04825 or Y7U_RS07240 or Y7U_RS11575

148. Nitric oxide transport via diffusion (extracellular to periplasm) (NOtex)
   Nitric oxide [extracellular space] <=> Nitric oxide [periplasm]
   Genes: Y7U_RS01230 or Y7U_RS04825 or Y7U_RS07240 or Y7U_RS11575

149. DCMP transport via diffusion (extracellular to periplasm) (DCMPtex)
   DCMP [extracellular space] <=> DCMP [periplasm]
   Genes: Y7U_RS01230 or Y7U_RS04825 or Y7U_RS07240 or Y7U_RS11575

150. LalaDgluMdap (tripeptide) transport via diffusion (extracellular to periplasm) (3PEPTtex)
   L-alanine-D-glutamate-meso-2,6-diaminoheptanedioate [extracellular space] <=> L-alanine-D-glutamate-meso-2,6-diaminoheptanedioate [periplasm]
   Genes: Y7U_RS01230 or Y7U_RS04825 or Y7U_RS07240 or Y7U_RS11575

151. 3UMP transport via diffusion (extracellular to periplasm) (3UMPtex)
   3 UMP [extracellular space] <=> 3 UMP [periplasm]
   Genes: Y7U_RS01230 or Y7U_RS04825 or Y7U_RS07240 or Y7U_RS11575

152. H2s transport via diffusion (extracellular to periplasm) (H2Stex)
   Hydrogen sulfide [extracellular space] <=> Hydrogen sulfide [periplasm]
   Genes: Y7U_RS01230 or Y7U_RS04825 or Y7U_RS07240 or Y7U_RS11575

153. 4-hydroxyphenylacetaldehyde transport via diffusion (extracellular to periplasm) (4HOXPACDtex)
   4-Hydroxyphenylacetaldehyde [extracellular space] <=> 4-Hydroxyphenylacetaldehyde [periplasm]
   Genes: Y7U_RS01230 or Y7U_RS04825 or Y7U_RS07240 or Y7U_RS11575

154. 3-hydroxypropionate transport via diffusion (extracellular to periplasm) (3HPPtex)
   3-Hydroxypropanoate [extracellular space] <=> 3-Hydroxypropanoate [periplasm]
   Genes: Y7U_RS07240 or Y7U_RS04825 or Y7U_RS11575 or Y7U_RS01230

155. Guanosine transport via diffusion (extracellular to periplasm) (GSNtex)
   Guanosine [extracellular space] <=> Guanosine [periplasm]
   Genes: Y7U_RS01230 or Y7U_RS04825 or Y7U_RS07240 or Y7U_RS11575

156. Trehalose transport via diffusion (extracellular to periplasm) (TREtex)
   Trehalose [extracellular space] <=> Trehalose [periplasm]
   Genes: Y7U_RS01230 or Y7U_RS04825 or Y7U_RS07240 or Y7U_RS11575

157. Glutathione (ox) transport via diffusion (extracellular to periplasm) (GTHOXtex)
   Oxidized glutathione [extracellular space] <=> Oxidized glutathione [periplasm]
   Genes: Y7U_RS01230 or Y7U_RS04825 or Y7U_RS07240 or Y7U_RS11575

158. L-tryptophan transport via diffusion (extracellular to periplasm) (TRPtex)
   L-Tryptophan [extracellular space] <=> L-Tryptophan [periplasm]
   Genes: Y7U_RS01230 or Y7U_RS04825 or Y7U_RS07240 or Y7U_RS11575

159. Glutathione transport via diffusion (extracellular to periplasm) (GTHRDtex)
   Reduced glutathione [extracellular space] <=> Reduced glutathione [periplasm]
   Genes: Y7U_RS01230 or Y7U_RS04825 or Y7U_RS07240 or Y7U_RS11575

160. Hydrogen transport via diffusion (extracellular to periplasm) (H2tex)
   Hydrogen [extracellular space] <=> Hydrogen [periplasm]
   Genes: Y7U_RS01230 or Y7U_RS04825 or Y7U_RS07240 or Y7U_RS11575

161. Octanoate transport via diffusion (extracellular to periplasm) (OCTAtex)
   Octanoate (n-C8:0) [extracellular space] <=> Octanoate (n-C8:0) [periplasm]
   Genes: Y7U_RS01230 or Y7U_RS04825 or Y7U_RS07240 or Y7U_RS11575

162. Thiosulfate transport via diffusion (extracellular to periplasm) (TSULtex)
   Thiosulfate [extracellular space] <=> Thiosulfate [periplasm]
   Genes: Y7U_RS01230 or Y7U_RS04825 or Y7U_RS07240 or Y7U_RS11575

163. D-Alanine transport via diffusion (extracellular to periplasm) (DALAtex)
   D-Alanine [extracellular space] <=> D-Alanine [periplasm]
   Genes: Y7U_RS01230 or Y7U_RS04825 or Y7U_RS07240 or Y7U_RS11575

164. DAMP transport via diffusion (extracellular to periplasm) (DAMPtex)
   DAMP [extracellular space] <=> DAMP [periplasm]
   Genes: Y7U_RS01230 or Y7U_RS04825 or Y7U_RS07240 or Y7U_RS11575

165. Tetracycline transport via diffusion (extracellular to periplasm) (TTRCYCtex)
   Tetracycline [extracellular space] <=> Tetracycline [periplasm]
   Genes: Y7U_RS07240 or Y7U_RS11575 or Y7U_RS04825 or Y7U_RS01230

166. UDP-N-acetyl-D-glucosamine transport via diffusion (extracellular to periplasm) (UACGAMtex)
   UDP-N-acetyl-D-glucosamine [extracellular space] <=> UDP-N-acetyl-D-glucosamine [periplasm]
   Genes: Y7U_RS01230 or Y7U_RS04825 or Y7U_RS07240 or Y7U_RS11575

167. 2-dehydro-3-deoxy-D-gluconate transport via diffusion (extracellular to periplasm) (DDGLCNtex)
   2-Dehydro-3-deoxy-D-gluconate [extracellular space] <=> 2-Dehydro-3-deoxy-D-gluconate [periplasm]
   Genes: Y7U_RS04825 or Y7U_RS07240 or Y7U_RS11575 or Y7U_RS01230

168. LalaDgluMdapDala (pentapeptide) transport via diffusion (extracellular to periplasm) (4PEPTtex)
   L-alanine-D-glutamate-meso-2,6-diaminoheptanedioate-D-alanine [extracellular space] <=> L-alanine-D-glutamate-meso-2,6-diaminoheptanedioate-D-alanine [periplasm]
   Genes: Y7U_RS01230 or Y7U_RS04825 or Y7U_RS07240 or Y7U_RS11575

169. GTP transport via diffusion (extracellular to periplasm) (GTPtex)
   GTP [extracellular space] <=> GTP [periplasm]
   Genes: Y7U_RS01230 or Y7U_RS04825 or Y7U_RS07240 or Y7U_RS11575

170. 1,5-Diaminopentane transport via diffusion (extracellular to periplasm) (DAPtex)
   1,5-Diaminopentane [extracellular space] <=> 1,5-Diaminopentane [periplasm]
   Genes: Y7U_RS01230 or Y7U_RS04825 or Y7U_RS07240 or Y7U_RS11575

171. 5-Dehydro-D-gluconate transport via diffusion (extracellular to periplasm) (5DGLCNtex)
   5-Dehydro-D-gluconate [extracellular space] <=> 5-Dehydro-D-gluconate [periplasm]
   Genes: Y7U_RS01230 or Y7U_RS04825 or Y7U_RS11575 or Y7U_RS07240

172. DGMP transport via diffusion (extracellular to periplasm) (DGMPtex)
   DGMP [extracellular space] <=> DGMP [periplasm]
   Genes: Y7U_RS01230 or Y7U_RS04825 or Y7U_RS07240 or Y7U_RS11575

173. 5-Methylthio-D-ribose transport via proton diffusion (extracellular to periplasm) (5MTRtex)
   5-Methylthio-D-ribose [extracellular space] <=> 5-Methylthio-D-ribose [periplasm]
   Genes: Y7U_RS07240 or Y7U_RS04825 or Y7U_RS11575 or Y7U_RS01230

174. Deoxyguanosine transport via diffusion (extracellular to periplasm) (DGSNtex)
   Deoxyguanosine [extracellular space] <=> Deoxyguanosine [periplasm]
   Genes: Y7U_RS01230 or Y7U_RS04825 or Y7U_RS07240 or Y7U_RS11575

175. 3-hydroxycinnamic acid transport via diffusion (extracellular to periplasm) (HCINNMtex)
   3-hydroxycinnamic acid [extracellular space] <=> 3-hydroxycinnamic acid [periplasm]
   Genes: Y7U_RS01230 or Y7U_RS04825 or Y7U_RS07240 or Y7U_RS11575

176. UDP-N-acetyl-D-galactosamine transport via diffusion (extracellular to periplasm) (UDPACGALtex)
   UDP-N-acetyl-D-galactosamine [extracellular space] <=> UDP-N-acetyl-D-galactosamine [periplasm]
   Genes: Y7U_RS01230 or Y7U_RS04825 or Y7U_RS07240 or Y7U_RS11575

177. Tungstate transport via diffusion (extracellular to periplasm) (TUNGStex)
   Tungstate [extracellular space] <=> Tungstate [periplasm]
   Genes: Y7U_RS11575 or Y7U_RS07240 or Y7U_RS01230 or Y7U_RS04825

178. Tyramine transport via diffusion (extracellular to periplasm) (TYMtex)
   Tyramine [extracellular space] <=> Tyramine [periplasm]
   Genes: Y7U_RS01230 or Y7U_RS04825 or Y7U_RS07240 or Y7U_RS11575

179. Superoxide anion transport via diffusion (extracellular to periplasm) (O2Stex)
   Superoxide anion [extracellular space] <=> Superoxide anion [periplasm]
   Genes: Y7U_RS07240 or Y7U_RS11575 or Y7U_RS01230 or Y7U_RS04825

180. Oxygen transport via diffusion (extracellular to periplasm) (O2tex)
   O2 [extracellular space] <=> O2 [periplasm]
   Genes: Y7U_RS01230 or Y7U_RS04825 or Y7U_RS07240 or Y7U_RS11575

181. Phopho-L-tyrosine transport via diffusion (extracellular to periplasm) (TYRPtex)
   Phosphotyrosine [extracellular space] <=> Phosphotyrosine [periplasm]
   Genes: Y7U_RS11575 or Y7U_RS01230 or Y7U_RS04825 or Y7U_RS07240

182. L-tyrosine transport via diffusion (extracellular to periplasm) (TYRtex)
   L-Tyrosine [extracellular space] <=> L-Tyrosine [periplasm]
   Genes: Y7U_RS01230 or Y7U_RS04825 or Y7U_RS07240 or Y7U_RS11575

183. UDPgalactose transport via diffusion (extracellular to periplasm) (UDPGALtex)
   UDPgalactose [extracellular space] <=> UDPgalactose [periplasm]
   Genes: Y7U_RS01230 or Y7U_RS04825 or Y7U_RS07240 or Y7U_RS11575

184. Dihydroxyacetone transport via diffusion (extracellular to periplasm) (DHAtex)
   Dihydroxyacetone [extracellular space] <=> Dihydroxyacetone [periplasm]
   Genes: Y7U_RS01230 or Y7U_RS04825 or Y7U_RS07240 or Y7U_RS11575

185. UDP-D-glucuronate transport via diffusion (extracellular to periplasm) (UDPGLCURtex)
   UDP-D-glucuronate [extracellular space] <=> UDP-D-glucuronate [periplasm]
   Genes: Y7U_RS01230 or Y7U_RS04825 or Y7U_RS07240 or Y7U_RS11575

186. Ornithine transport via diffusion (extracellular to periplasm) (ORNtex)
   Ornithine [extracellular space] <=> Ornithine [periplasm]
   Genes: Y7U_RS01230 or Y7U_RS04825 or Y7U_RS07240 or Y7U_RS11575

187. Hydrogen peroxide transport via diffusion (external) (H2O2tex)
   Hydrogen peroxide [extracellular space] <=> Hydrogen peroxide [periplasm]
   Genes: Y7U_RS01230 or Y7U_RS04825 or Y7U_RS07240 or Y7U_RS11575

188. Decanoate transport via diffusion (extracellular to periplasm) (DCAtex)
   Decanoate (n-C10:0) [extracellular space] <=> Decanoate (n-C10:0) [periplasm]
   Genes: Y7U_RS01230 or Y7U_RS04825 or Y7U_RS07240 or Y7U_RS11575

189. UDPglucose transport via diffusion (extracellular to periplasm) (UDPGtex)
   UDPglucose [extracellular space] <=> UDPglucose [periplasm]
   Genes: Y7U_RS01230 or Y7U_RS04825 or Y7U_RS07240 or Y7U_RS11575

190. Orotate transport via diffusion (extracellular to periplasm) (OROTtex)
   Orotate [extracellular space] <=> Orotate [periplasm]
   Genes: Y7U_RS11575 or Y7U_RS07240 or Y7U_RS04825 or Y7U_RS01230

191. 4-aminobutyrate transport via diffusion (extracellular to periplasm) (ABUTtex)
   4-Aminobutanoate [extracellular space] <=> 4-Aminobutanoate [periplasm]
   Genes: Y7U_RS01230 or Y7U_RS04825 or Y7U_RS07240 or Y7U_RS11575

192. Mercury (Hg+2) transport via diffusion (extracellular to periplasm) (HG2tex)
   Mercury charged 2 [extracellular space] <=> Mercury charged 2 [periplasm]
   Genes: Y7U_RS01230 or Y7U_RS04825 or Y7U_RS07240 or Y7U_RS11575

193. UMP transport via diffusion (extracellular to periplasm) (UMPtex)
   UMP [extracellular space] <=> UMP [periplasm]
   Genes: Y7U_RS04825 or Y7U_RS07240 or Y7U_RS11575 or Y7U_RS01230

194. L-histidine transport via diffusion (extracellular to periplasm) (HIStex)
   L-Histidine [extracellular space] <=> L-Histidine [periplasm]
   Genes: Y7U_RS01230 or Y7U_RS04825 or Y7U_RS07240 or Y7U_RS11575

195. Phenethylacetaldehyde transport via diffusion (extracellular to periplasm) (PACALDtex)
   Phenylacetaldehyde [extracellular space] <=> Phenylacetaldehyde [periplasm]
   Genes: Y7U_RS01230 or Y7U_RS04825 or Y7U_RS07240 or Y7U_RS11575

196. Hypoxanthine transport via diffusion (extracellular to periplasm) (HYXNtex)
   Hypoxanthine [extracellular space] <=> Hypoxanthine [periplasm]
   Genes: Y7U_RS01230 or Y7U_RS04825 or Y7U_RS07240 or Y7U_RS11575

197. Dopamine transport via diffusion (extracellular to periplasm) (DOPAtex)
   Dopamine [extracellular space] <=> Dopamine [periplasm]
   Genes: Y7U_RS01230 or Y7U_RS04825 or Y7U_RS07240 or Y7U_RS11575

198. N-acetyl-D-mannosamine transport via diffusion (extracellular to periplasm) (ACMANAtex)
   N-Acetyl-D-mannosamine [extracellular space] <=> N-Acetyl-D-mannosamine [periplasm]
   Genes: Y7U_RS01230 or Y7U_RS04825 or Y7U_RS07240 or Y7U_RS11575

199. Doxorubicin transport via diffusion (extracellular to periplasm) (DOXRBCNtex)
   Doxorubicin [extracellular space] <=> Doxorubicin [periplasm]
   Genes: Y7U_RS07240 or Y7U_RS11575 or Y7U_RS04825 or Y7U_RS01230

200. N-acetylmuramate transport via diffusion (extracellular to periplasm) (ACMUMtex)
   N-Acetylmuramate [extracellular space] => N-Acetylmuramate [periplasm]
   Genes: Y7U_RS01230 or Y7U_RS04825 or Y7U_RS07240 or Y7U_RS11575

201. Proton transport via diffusion (extracellular to periplasm) (Htex)
   H+ [extracellular space] <=> H+ [periplasm]
   Genes: Y7U_RS04825 or Y7U_RS07240 or Y7U_RS11575 or Y7U_RS01230

202. Acetoacetate transport via diffusion (extracellular to periplasm) (ACACtex)
   Acetoacetate [extracellular space] <=> Acetoacetate [periplasm]
   Genes: Y7U_RS01230 or Y7U_RS04825 or Y7U_RS07240 or Y7U_RS11575

203. Acetaldehyde transport via diffusion (extracellular to periplasm) (ACALDtex)
   Acetaldehyde [extracellular space] <=> Acetaldehyde [periplasm]
   Genes: Y7U_RS01230 or Y7U_RS04825 or Y7U_RS07240 or Y7U_RS11575

204. Xanthine transport via diffusion (extracellular to periplasm) (XANtex)
   Xanthine [extracellular space] <=> Xanthine [periplasm]
   Genes: Y7U_RS01230 or Y7U_RS04825 or Y7U_RS07240 or Y7U_RS11575

205. L-homoserine transport via diffusion (extracellular to periplasm) (HOMtex)
   L-Homoserine [extracellular space] <=> L-Homoserine [periplasm]
   Genes: Y7U_RS01230 or Y7U_RS04825 or Y7U_RS07240 or Y7U_RS11575

206. XMP transport via diffusion (extracellular to periplasm) (XMPtex)
   Xanthosine 5'-phosphate [extracellular space] <=> Xanthosine 5'-phosphate [periplasm]
   Genes: Y7U_RS01230 or Y7U_RS04825 or Y7U_RS07240 or Y7U_RS11575

207. Phenethylamine transport via diffusion (extracellular to periplasm) (PEAMNtex)
   Phenethylamine [extracellular space] <=> Phenethylamine [periplasm]
   Genes: Y7U_RS01230 or Y7U_RS04825 or Y7U_RS07240 or Y7U_RS11575

208. Uracil transport via diffusion (extracellular to periplasm) (URAtex)
   Uracil [extracellular space] <=> Uracil [periplasm]
   Genes: Y7U_RS01230 or Y7U_RS04825 or Y7U_RS07240 or Y7U_RS11575

209. DIMP transport via diffusion (extracellular to periplasm) (DIMPtex)
   DIMP C10H12N4O7P [extracellular space] <=> DIMP C10H12N4O7P [periplasm]
   Genes: Y7U_RS01230 or Y7U_RS04825 or Y7U_RS07240 or Y7U_RS11575

210. Xanthosine transport via diffusion (extracellular to periplasm) (XTSNtex)
   Xanthosine [extracellular space] <=> Xanthosine [periplasm]
   Genes: Y7U_RS01230 or Y7U_RS04825 or Y7U_RS07240 or Y7U_RS11575

211. Urea transport via diffusion (extracellular to periplasm) (UREAtex)
   Urea [extracellular space] <=> Urea [periplasm]
   Genes: Y7U_RS01230 or Y7U_RS04825 or Y7U_RS07240 or Y7U_RS11575

212. L-xylulose transport via diffusion (extracellular to periplasm) (XYLUtex)
   L-Xylulose [extracellular space] <=> L-Xylulose [periplasm]
   Genes: Y7U_RS01230 or Y7U_RS04825 or Y7U_RS07240 or Y7U_RS11575

213. D-serine transport via diffusion (extracellular to periplasm) (DSERtex)
   D-Serine [extracellular space] <=> D-Serine [periplasm]
   Genes: Y7U_RS01230 or Y7U_RS04825 or Y7U_RS07240 or Y7U_RS11575

214. D-xylose transport via diffusion (extracellular to periplasm) (XYLtex)
   D-Xylose [extracellular space] <=> D-Xylose [periplasm]
   Genes: Y7U_RS01230 or Y7U_RS04825 or Y7U_RS07240 or Y7U_RS11575

215. Deoxyinosine transport via diffusion (extracellular to periplasm) (DINStex)
   Deoxyinosine [extracellular space] <=> Deoxyinosine [periplasm]
   Genes: Y7U_RS01230 or Y7U_RS04825 or Y7U_RS07240 or Y7U_RS11575

216. 3-(3-hydroxyphenyl)propionate transport via diffusion (extracellular to periplasm) (HPPPNtex)
   3-(3-hydroxy-phenyl)propionate [extracellular space] <=> 3-(3-hydroxy-phenyl)propionate [periplasm]
   Genes: Y7U_RS04825 or Y7U_RS07240 or Y7U_RS11575 or Y7U_RS01230

217. N-acetyl-D-galactosamine 1-phosphate transport via diffusion (extracellular to periplasm) (ACGAL1Ptex)
   N-Acetyl-D-galactosamine 1-phosphate [extracellular space] <=> N-Acetyl-D-galactosamine 1-phosphate [periplasm]
   Genes: Y7U_RS01230 or Y7U_RS04825 or Y7U_RS07240 or Y7U_RS11575

218. N-acetyl-D-galactosamine transport via diffusion (extracellular to periplasm) (ACGALtex)
   N-Acetyl-D-galactosamine [extracellular space] <=> N-Acetyl-D-galactosamine [periplasm]
   Genes: Y7U_RS01230 or Y7U_RS04825 or Y7U_RS07240 or Y7U_RS11575

219. N-acetyl-D-glucosamine 1-phosphate transport via diffusion (extracellular to periplasm) (ACGAM1Ptex)
   N-Acetyl-D-glucosamine 1-phosphate [extracellular space] <=> N-Acetyl-D-glucosamine 1-phosphate [periplasm]
   Genes: Y7U_RS01230 or Y7U_RS04825 or Y7U_RS07240 or Y7U_RS11575

220. DTMP transport via diffusion (extracellular to periplasm) (DTMPtex)
   DTMP [extracellular space] <=> DTMP [periplasm]
   Genes: Y7U_RS01230 or Y7U_RS04825 or Y7U_RS07240 or Y7U_RS11575

221. DUMP transport via diffusion (extracellular to periplasm) (DUMPtex)
   DUMP [extracellular space] <=> DUMP [periplasm]
   Genes: Y7U_RS01230 or Y7U_RS04825 or Y7U_RS07240 or Y7U_RS11575

222. L-idonate transport via diffusion (extracellular to periplasm) (IDONtex)
   L-Idonate [extracellular space] <=> L-Idonate [periplasm]
   Genes: Y7U_RS01230 or Y7U_RS04825 or Y7U_RS07240 or Y7U_RS11575

223. Zinc (Zn+2) transport via diffusion (extracellular to periplasm) (Zn2tex)
   Zinc [extracellular space] <=> Zinc [periplasm]
   Genes: Y7U_RS01230 or Y7U_RS04825 or Y7U_RS07240 or Y7U_RS11575

224. L-isoleucine transport via diffusion (extracellular to periplasm) (ILEtex)
   L-Isoleucine [extracellular space] <=> L-Isoleucine [periplasm]
   Genes: Y7U_RS01230 or Y7U_RS04825 or Y7U_RS07240 or Y7U_RS11575

225. N-Acetyl-D-glucosamine transport via diffusion (extracellular to periplasm) (ACGAtex)
   N-Acetyl-D-glucosamine [extracellular space] <=> N-Acetyl-D-glucosamine [periplasm]
   Genes: Y7U_RS01230 or Y7U_RS04825 or Y7U_RS07240 or Y7U_RS11575

226. Hexanoate transport via diffusion (extracellular to periplasm) (HXAtex)
   Hexanoate (n-C6:0) [extracellular space] <=> Hexanoate (n-C6:0) [periplasm]
   Genes: Y7U_RS11575 or Y7U_RS01230 or Y7U_RS04825 or Y7U_RS07240

227. IMP transport via diffusion (extracellular to periplasm) (IMPtex)
   IMP [extracellular space] <=> IMP [periplasm]
   Genes: Y7U_RS01230 or Y7U_RS04825 or Y7U_RS07240 or Y7U_RS11575

228. Indole transport via diffusion (extracellular to periplasm) (INDOLEtex)
   Indole [extracellular space] <=> Indole [periplasm]
   Genes: Y7U_RS01230 or Y7U_RS04825 or Y7U_RS07240 or Y7U_RS11575

229. O-Acetyl-L-serine transport via diffusion (extracellular to periplasm) (ACSERtex)
   O-Acetyl-L-serine [extracellular space] <=> O-Acetyl-L-serine [periplasm]
   Genes: Y7U_RS07240 or Y7U_RS11575 or Y7U_RS01230 or Y7U_RS04825

230. Dimethyl sulfoxide transport via diffusion (extracellular to periplasm) (DMSOtex)
   Dimethyl sulfoxide [extracellular space] <=> Dimethyl sulfoxide [periplasm]
   Genes: Y7U_RS01230 or Y7U_RS04825 or Y7U_RS07240 or Y7U_RS11575

231. L-valine transport via diffusion (extracellular to periplasm) (VALtex)
   L-Valine [extracellular space] <=> L-Valine [periplasm]
   Genes: Y7U_RS01230 or Y7U_RS04825 or Y7U_RS07240 or Y7U_RS11575

232. Inositol transport via diffusion (extracellular to periplasm) (INSTtex)
   Myo-Inositol [extracellular space] <=> Myo-Inositol [periplasm]
   Genes: Y7U_RS01230 or Y7U_RS04825 or Y7U_RS07240 or Y7U_RS11575

233. Acetate transport via diffusion (extracellular to periplasm) (ACtex)
   Acetate [extracellular space] <=> Acetate [periplasm]
   Genes: Y7U_RS01230 or Y7U_RS04825 or Y7U_RS07240 or Y7U_RS11575

234. Adenine transport via diffusion (extracellular to periplasm) (ADEtex)
   Adenine [extracellular space] <=> Adenine [periplasm]
   Genes: Y7U_RS01230 or Y7U_RS04825 or Y7U_RS07240 or Y7U_RS11575

235. Dimethyl sulfide transport via diffusion (extracellular to periplasm) (DMStex)
   Dimethyl sulfide [extracellular space] <=> Dimethyl sulfide [periplasm]
   Genes: Y7U_RS01230 or Y7U_RS04825 or Y7U_RS07240 or Y7U_RS11575

236. 3 hydroxyphenylacetic acid transport via diffusion extracellular to periplasm (3hoxpactex)
   3 Hydroxyphenylacetic acid [extracellular space] <=> 3 Hydroxyphenylacetic acid [periplasm]
   Genes: Y7U_RS01230 or Y7U_RS04825 or Y7U_RS07240 or Y7U_RS11575

237. Isethionate transport via diffusion (extracellular to periplasm) (ISETACtex)
   Isethionic acid [extracellular space] <=> Isethionic acid [periplasm]
   Genes: Y7U_RS01230 or Y7U_RS04825 or Y7U_RS07240 or Y7U_RS11575

238. Potassium transport via diffusion (extracellular to periplasm) (Ktex)
   Potassium [extracellular space] <=> Potassium [periplasm]
   Genes: Y7U_RS01230 or Y7U_RS04825 or Y7U_RS07240 or Y7U_RS11575

239. L-lactate transport via diffusion (extracellular to periplasm) (L_LACtex_copy2)
   L-Lactate [extracellular space] <=> L-Lactate [periplasm]
   Genes: Y7U_RS01230 or Y7U_RS04825 or Y7U_RS07240 or Y7U_RS11575

240. L-lactate transport via diffusion (extracellular to periplasm) (L_LACtex_copy1)
   L-Lactate [extracellular space] <=> L-Lactate [periplasm]
   Genes: Y7U_RS04825 or Y7U_RS07240 or Y7U_RS11575 or Y7U_RS01230

241. L-phenylalanine transport via diffusion (extracellular to periplasm) (PHEtex)
   L-Phenylalanine [extracellular space] <=> L-Phenylalanine [periplasm]
   Genes: Y7U_RS01230 or Y7U_RS04825 or Y7U_RS07240 or Y7U_RS11575

242. Phosphate transport via diffusion (extracellular to periplasm) (PItex)
   Phosphate [extracellular space] <=> Phosphate [periplasm]
   Genes: Y7U_RS01230 or Y7U_RS04825 or Y7U_RS07240 or Y7U_RS11575

243. L-alanyl-D-glutamate transport via diffusion (extracellular to periplasm) (LALADGLUtex)
   L-alanine-D-glutamate [extracellular space] <=> L-alanine-D-glutamate [periplasm]
   Genes: Y7U_RS11575 or Y7U_RS07240 or Y7U_RS01230 or Y7U_RS04825

244. L-alanyl-L-glutamate transport via diffusion (extracellular to periplasm) (LALALGLUtex)
   L-alanine-L-glutamate [extracellular space] <=> L-alanine-L-glutamate [periplasm]
   Genes: Y7U_RS11575 or Y7U_RS07240 or Y7U_RS01230 or Y7U_RS04825

245. 4 hydroxyphenylacetate transport via diffusion extracellular to periplasm (4hoxpactex)
   4 Hydroxyphenylacetic acid [extracellular space] <=> 4 Hydroxyphenylacetic acid [periplasm]
   Genes: Y7U_RS01230 or Y7U_RS04825 or Y7U_RS07240 or Y7U_RS11575

246. Alpha-ketoglutarate transport via diffusion (extracellular to periplasm) (AKGtex)
   2-Oxoglutarate [extracellular space] <=> 2-Oxoglutarate [periplasm]
   Genes: Y7U_RS01230 or Y7U_RS04825 or Y7U_RS07240 or Y7U_RS11575

247. D-alanyl-D-alanine (DalaDala) transport via diffusion (extracellular to periplasm) (ALAALAtex)
   D-Alanyl-D-alanine [extracellular space] <=> D-Alanyl-D-alanine [periplasm]
   Genes: Y7U_RS01230 or Y7U_RS04825 or Y7U_RS07240 or Y7U_RS11575

248. Agmatine transport via diffusion (extracellular to periplasm) (AGMtex)
   Agmatine [extracellular space] <=> Agmatine [periplasm]
   Genes: Y7U_RS01230 or Y7U_RS04825 or Y7U_RS07240 or Y7U_RS11575

249. Lactose transport via diffusion (extracellular to periplasm) (LCTStex)
   Lactose [extracellular space] <=> Lactose [periplasm]
   Genes: Y7U_RS01230 or Y7U_RS04825 or Y7U_RS07240 or Y7U_RS11575

250. Lipoate transport via diffusion (extracellular to periplasm) (LIPOtex)
   Lipoate [extracellular space] <=> Lipoate [periplasm]
   Genes: Y7U_RS07240 or Y7U_RS11575 or Y7U_RS04825 or Y7U_RS01230

251. L-alanine transport via diffusion (extracellular to periplasm) (ALAtex)
   L-Alanine [extracellular space] <=> L-Alanine [periplasm]
   Genes: Y7U_RS01230 or Y7U_RS04825 or Y7U_RS07240 or Y7U_RS11575

252. Ethanolamine transport via diffusion (extracellular) (ETHAtex)
   Ethanolamine [extracellular space] <=> Ethanolamine [periplasm]
   Genes: Y7U_RS01230 or Y7U_RS04825 or Y7U_RS07240 or Y7U_RS11575

253. Cellobiose transport transport via diffusion extracellular to periplasm (CLBtex)
   Cellobiose [extracellular space] <=> Cellobiose [periplasm]
   Genes: Y7U_RS01230 or Y7U_RS04825 or Y7U_RS07240 or Y7U_RS11575

254. Ethanesulfonate transport via diffusion (extracellular to periplasm) (ETHSO3tex)
   Ethanesulfonate [extracellular space] <=> Ethanesulfonate [periplasm]
   Genes: Y7U_RS01230 or Y7U_RS04825 or Y7U_RS07240 or Y7U_RS11575

255. Ethanol transport via diffusion (extracellular to periplasm) (ETOHtex)
   Ethanol [extracellular space] <=> Ethanol [periplasm]
   Genes: Y7U_RS01230 or Y7U_RS04825 or Y7U_RS07240 or Y7U_RS11575

256. L-proline transport via diffusion (extracellular to periplasm) (PROtex)
   L-Proline [extracellular space] <=> L-Proline [periplasm]
   Genes: Y7U_RS07240 or Y7U_RS11575 or Y7U_RS01230 or Y7U_RS04825

257. Salicin transport transport via diffusion extracellular to periplasm (SALCNtex)
   Salicin [extracellular space] <=> Salicin [periplasm]
   Genes: Y7U_RS01230 or Y7U_RS04825 or Y7U_RS07240 or Y7U_RS11575

258. Raffinose transport transport via diffusion extracellular to periplasm (RAFFtex)
   Raffinose [extracellular space] <=> Raffinose [periplasm]
   Genes: Y7U_RS01230 or Y7U_RS04825 or Y7U_RS07240 or Y7U_RS11575

259. D Galactosamine transport transport via diffusion extracellular to periplasm (GALAMtex)
   D Galactosamine [extracellular space] <=> D Galactosamine [periplasm]
   Genes: Y7U_RS01230 or Y7U_RS04825 or Y7U_RS07240 or Y7U_RS11575

260. L-leucine transport via diffusion (extracellular to periplasm) (LEUtex)
   L-Leucine [extracellular space] <=> L-Leucine [periplasm]
   Genes: Y7U_RS01230 or Y7U_RS04825 or Y7U_RS07240 or Y7U_RS11575

261. Fructose 6-phosphate transport via diffusion (extracellular to periplasm) (F6Ptex)
   D-Fructose 6-phosphate [extracellular space] <=> D-Fructose 6-phosphate [periplasm]
   Genes: Y7U_RS01230 or Y7U_RS04825 or Y7U_RS07240 or Y7U_RS11575

262. Pantothenate transport via diffusion (extracellular to periplasm) (PNTOtex)
   (R)-Pantothenate [extracellular space] <=> (R)-Pantothenate [periplasm]
   Genes: Y7U_RS01230 or Y7U_RS04825 or Y7U_RS07240 or Y7U_RS11575

263. Formaldehyde transport via diffusion (extracellular to periplasm) (FALDtex)
   Formaldehyde [extracellular space] <=> Formaldehyde [periplasm]
   Genes: Y7U_RS01230 or Y7U_RS04825 or Y7U_RS07240 or Y7U_RS11575

264. Allantoin transport via diffusion (extracellular to periplasm) (ALLTNtex)
   Allantoin [extracellular space] <=> Allantoin [periplasm]
   Genes: Y7U_RS01230 or Y7U_RS04825 or Y7U_RS07240 or Y7U_RS11575

265. Propanal transport via diffusion (extracellular to periplasm) (PPALtex)
   Propanal [extracellular space] <=> Propanal [periplasm]
   Genes: Y7U_RS01230 or Y7U_RS04825 or Y7U_RS07240 or Y7U_RS11575

266. Allose transport via diffusion (extracellular to periplasm) (ALLtex)
   D-Allose [extracellular space] <=> D-Allose [periplasm]
   Genes: Y7U_RS01230 or Y7U_RS04825 or Y7U_RS07240 or Y7U_RS11575

267. Propionate transport via diffusion (PPAtex)
   Propionate (n-C3:0) [extracellular space] <=> Propionate (n-C3:0) [periplasm]
   Genes: Y7U_RS07240 or Y7U_RS04825 or Y7U_RS11575 or Y7U_RS01230

268. Psicoselysine transporter via diffusion (extracellular) (PSCLYStex)
   Psicoselysine [extracellular space] <=> Psicoselysine [periplasm]
   Genes: Y7U_RS11575 or Y7U_RS07240 or Y7U_RS01230 or Y7U_RS04825

269. Iron (II) transport via diffusion (extracellular to periplasm) (FE2tex)
   Fe2+ [extracellular space] <=> Fe2+ [periplasm]
   Genes: Y7U_RS01230 or Y7U_RS04825 or Y7U_RS07240 or Y7U_RS11575

270. 3-phenylpropionate transport via diffusion (extracellular to periplasm) (PPPNtex)
   Phenylpropanoate [extracellular space] <=> Phenylpropanoate [periplasm]
   Genes: Y7U_RS01230 or Y7U_RS04825 or Y7U_RS07240 or Y7U_RS11575

271. AMP transport via diffusion (extracellular to periplasm) (AMPtex)
   AMP [extracellular space] <=> AMP [periplasm]
   Genes: Y7U_RS11575 or Y7U_RS04825 or Y7U_RS07240 or Y7U_RS01230

272. GlcNAc-anhMurNAc transport via diffusion (extracellular to periplasm) (ANHGMtex)
   N-Acetyl-D-glucosamine(anhydrous)N-Acetylmuramic acid [extracellular space] <=> N-Acetyl-D-glucosamine(anhydrous)N-Acetylmuramic acid [periplasm]
   Genes: Y7U_RS01230 or Y7U_RS04825 or Y7U_RS07240 or Y7U_RS11575

273. Phosphonate transport via diffusion (extracellular to periplasm) (PPTtex)
   Phosphonate [extracellular space] <=> Phosphonate [periplasm]
   Genes: Y7U_RS01230 or Y7U_RS04825 or Y7U_RS07240 or Y7U_RS11575

274. Iron (III) transport via diffusion (extracellular to periplasm) (FE3tex)
   Iron (Fe3+) [extracellular space] <=> Iron (Fe3+) [periplasm]
   Genes: Y7U_RS01230 or Y7U_RS04825 or Y7U_RS07240 or Y7U_RS11575

275. L-Prolinylglycine transport via diffusion (extracellular to periplasm) (PROGLYtex)
   L-Prolinylglycine [extracellular space] <=> L-Prolinylglycine [periplasm]
   Genes: Y7U_RS01230 or Y7U_RS04825 or Y7U_RS07240 or Y7U_RS11575

276. L-lysine transport via diffusion (extracellular to periplasm) (LYStex)
   L-Lysine [extracellular space] <=> L-Lysine [periplasm]
   Genes: Y7U_RS01230 or Y7U_RS04825 or Y7U_RS07240 or Y7U_RS11575

277. L-Lyxose transport via diffusion (extracellular to periplasm) (LYXtex)
   L-Lyxose [extracellular space] <=> L-Lyxose [periplasm]
   Genes: Y7U_RS01230 or Y7U_RS04825 or Y7U_RS07240 or Y7U_RS11575

278. H2O transport via diffusion (extracellular to periplasm) (H2Otex)
   H2O [extracellular space] <=> H2O [periplasm]
   Genes: Y7U_RS04965 or ompL [Y7U_RS17680] or Y7U_RS11575 or Y7U_RS01230 or Y7U_RS06920 or Y7U_RS07240 or Y7U_RS04825 (can also be spontaneous)